MNXR200999: tetraacyldisaccharide 4'-kinase

Reaction: a lipid A disaccharide + ATP = a lipid IVA + H(+) + ADP
Mass and charge balanced.
Compounds:
- a lipid A disaccharide (MNXM1133689; chebi:176343), C24H35N2O20P*4, charge -2, SMILES [*][C@@H](O)CC(=O)N[C@H]1[C@H](OC[C@H]2O[C@H](OP(=O)([O-])[O-])[C@H](NC(=O)C[C@@H]([*])O)[C@@H](OC(=O)C[C@@H]([*])O)[C@@H]2O)O[C@H](CO)[C@@H](O)[C@@H]1OC(=O)C[C@@H]([*])O
- ATP (MNXM3; chebi:30616), C10H12N5O13P3, charge -4, SMILES NC1=NC=NC2=C1N=CN2[C@@H]1O[C@H](COP(=O)([O-])OP(=O)([O-])OP(=O)([O-])[O-])[C@@H](O)[C@H]1O
- a lipid IVA (MNXM1133692; chebi:176425), C24H34N2O23P2*4, charge -4, SMILES [*][C@@H](O)CC(=O)N[C@H]1[C@H](OC[C@H]2O[C@H](OP(=O)([O-])[O-])[C@H](NC(=O)C[C@@H]([*])O)[C@@H](OC(=O)C[C@@H]([*])O)[C@@H]2O)O[C@H](CO)[C@@H](OP(=O)([O-])[O-])[C@@H]1OC(=O)C[C@@H]([*])O
- H(+) (MNXM1; mnx:PROTON), H, charge 1, SMILES [H+]
- ADP (MNXM40333; chebi:456216), C10H12N5O10P2, charge -3, SMILES NC1=NC=NC2=C1N=CN2[C@@H]1O[C@H](COP(=O)([O-])OP(=O)([O-])[O-])[C@@H](O)[C@H]1O
EC numbers: 2.7.1.130 (tetraacyldisaccharide 4'-kinase)

The same reaction in each source database:
- Rhea 67840: a lipid A disaccharide + ATP = a lipid IVA + ADP + H(+)
